trans-3-cis-11-vacceoyl-[acyl-carrier protein] (cpd15568) in ModelSEED biochemistry

formula C29H51N2O8PRS, charge -1, mass 619.0

BiGG t3c11vaceACP

Formed in:
- (R)-3-hydroxy-cis-vacc-11-enoyl-[acyl-carrier protein] <=> H2O + trans-3-cis-11-vacceoyl-[acyl-carrier protein] (rxn07980, EC 4.2.1.61)
Consumed in:
- NADH + H+ + trans-3-cis-11-vacceoyl-[acyl-carrier protein] <=> NAD + Octadecenoyl-ACP (rxn08398, EC 1.3.1.9)
- NADPH + H+ + trans-3-cis-11-vacceoyl-[acyl-carrier protein] <=> NADP + Octadecenoyl-ACP (rxn08399, EC 1.3.1.10)
- NADH + H+ + trans-3-cis-11-vacceoyl-[acyl-carrier protein] <=> NAD + cis-octadec-11-enoyl-[acyl-carrier protein] (rxn34714)
- NADPH + H+ + trans-3-cis-11-vacceoyl-[acyl-carrier protein] <=> NADP + cis-octadec-11-enoyl-[acyl-carrier protein] (rxn34715)